MNXR160755: Phosphatidylinositol 3-kinase (20:5(5Z,8Z,11Z,14Z,17Z)/18:2(9Z,12Z))

Reaction: Phosphatidylinositol(20:5(5Z,8Z,11Z,14Z,17Z)/18:2(9Z,12Z)) + ATP = 1-Phosphatidyl-1D-myo-inositol 3-phosphate(20:5(5Z,8Z,11Z,14Z,17Z)/18:2(9Z,12Z)) + ADP
Not balanced or not checked.
Compounds:
- Phosphatidylinositol(20:5(5Z,8Z,11Z,14Z,17Z)/18:2(9Z,12Z)) (MNXM1093623; biggM:pail205n3182n6)
- ATP (MNXM3; chebi:30616), C10H12N5O13P3, charge -4, SMILES NC1=NC=NC2=C1N=CN2[C@@H]1O[C@H](COP(=O)([O-])OP(=O)([O-])OP(=O)([O-])[O-])[C@@H](O)[C@H]1O
- 1-Phosphatidyl-1D-myo-inositol 3-phosphate(20:5(5Z,8Z,11Z,14Z,17Z)/18:2(9Z,12Z)) (MNXM1093643; biggM:pail3p205n3182n6)
- ADP (MNXM40333; chebi:456216), C10H12N5O10P2, charge -3, SMILES NC1=NC=NC2=C1N=CN2[C@@H]1O[C@H](COP(=O)([O-])OP(=O)([O-])[O-])[C@@H](O)[C@H]1O

The same reaction in each source database:
- BiGG PIP3K_EPA_LNA_c (Phosphatidylinositol 3-kinase (20:5(5Z,8Z,11Z,14Z,17Z)/18:2(9Z,12Z))): ADP C10H12N5O10P2 + H+ + 1-Phosphatidyl-1D-myo-inositol 3-phosphate(20:5(5Z,8Z,11Z,14Z,17Z)/18:2(9Z,12Z)) = ATP C10H12N5O13P3 + Phosphatidylinositol(20:5(5Z,8Z,11Z,14Z,17Z)/18:2(9Z,12Z))
